Organism: Comamonadaceae
Source: RegPrecise 3
Regulator type: Transcription factor
Genomes: Polaromonas sp. JS666 (7 genes); Delftia acidovorans SPH-1 (6 genes); Variovorax paradoxus S110 (3 genes)
Most common sites: TTTTTGCATTCAAAAT, ATTTTGAATGCAAAAA, TTTTTGCATACAAAAT, TTTTTGCATACAGAAT, ATTATGCATACAAAAG, AAATTGTATGCAATTT

Regulated gene orthologs, most conserved first:
- Daci_3053 (Transcriptional regulator associated with tricarboxylic transport, GntR family): 3 of 3 genomes (Bpro_2754, Daci_3053, Vapar_2905)
- dld2 (D-lactate dehydrogenase, alternative): 3 of 3 genomes (Bpro_2755, Daci_3054, Vapar_2904)
- sgaA (Serine--glyoxylate aminotransferase (EC 2.6.1.45)): 3 of 3 genomes (Bpro_2753, Daci_3052, Vapar_2906)
- sgaA2 (Serine--glyoxylate aminotransferase (EC 2.6.1.45)): 1 of 3 genomes (Bpro_0548)
- Daci_3770 (putative exported protein): 1 of 3 genomes (Bpro_2752)
- Daci_3771 (Formyl-CoA transferase/acyl-CoA transferase/carnitine dehydratase): 1 of 3 genomes (Bpro_2751)
- Daci_3772 (Enoyl-CoA hydratase/isomerase): 1 of 3 genomes (Bpro_2750)
- tctC (Tricarboxylate transport protein TctC, periplasmic binding subunit): 1 of 3 genomes (Daci_3051)
- tctB (Tricarboxylate transport protein TctB, small permease component): 1 of 3 genomes (Daci_3050)
- tctA (Tricarboxylate transport membrane protein TctA, large permease component): 1 of 3 genomes (Daci_3049)

Regulog: Daci_3053 - Comamonadaceae
Biological process: Glycolate utilization; Lactate utilization
Regulator family: GntR/Others
